MNXR118109: reaction in the MetaNetX namespace

Reaction: S-adenosyl-L-homocysteine + H(+) + isoscopoletin = S-adenosyl-L-methionine + esculetin
Mass and charge balanced.
Compounds:
- S-adenosyl-L-homocysteine (MNXM1102167; chebi:57856), C14H20N6O5S, charge 0, SMILES NC1=NC=NC2=C1N=CN2[C@@H]1O[C@H](CSCC[C@H]([NH3+])C(=O)[O-])[C@@H](O)[C@H]1O
- H(+) (MNXM1; mnx:PROTON), H, charge 1, SMILES [H+]
- isoscopoletin (MNXM58306; chebi:81484), C10H8O4, charge 0, SMILES COC1=C(O)C=C2C=CC(=O)OC2=C1
- S-adenosyl-L-methionine (MNXM1363767; chebi:59789), C15H23N6O5S, charge 1, SMILES C[S+](CC[C@H]([NH3+])C(=O)[O-])C[C@H]1O[C@@H](N2C=NC3=C2N=CN=C3N)[C@H](O)[C@@H]1O
- esculetin (MNXM8593; chebi:490095), C9H6O4, charge 0, SMILES O=C1C=CC2=CC(O)=C(O)C=C2O1
EC numbers: 2.1.1; 2.1.1.-

The same reaction in each source database:
- KEGG R12842: S-Adenosyl-L-methionine + Esculetin <=> S-Adenosyl-L-homocysteine + Isoscopoletin
- MetaCyc RXN-13474: S-adenosyl-L-methionine + esculetin => isoscopoletin + S-adenosyl-L-homocysteine + H+
- Rhea 68944: esculetin + S-adenosyl-L-methionine = isoscopoletin + S-adenosyl-L-homocysteine + H(+)
- ModelSEED rxn46814: S-Adenosyl-L-methionine + Esculetin = S-Adenosyl-homocysteine + H+ + Isoscopoletin
